Organism: Streptococcus agalactiae serotype V (strain ATCC BAA-611 / 2603 V/R)

Sub-pathway: CoA from (R)-pantothenate
Step 1 of 5: Pantothenate kinase, gene coaA (SAG0951), UniProt P63813, EC 2.7.1.33
  (R)-pantothenate + ATP = (R)-4'-phosphopantothenate + ADP + H(+) [RHEA:16373]
  Location: Cytoplasm
  Evidence for the pathway: by sequence model
Step 4 of 5: Phosphopantetheine adenylyltransferase, gene coaD (SAG0454), UniProt Q8E1A6, EC 2.7.7.3
  (R)-4'-phosphopantetheine + ATP + H(+) = 3'-dephospho-CoA + diphosphate [RHEA:19801]
  Cofactors: Mg(2+)
  Location: Cytoplasm
  Evidence for the pathway: by sequence model
Step 5 of 5: Dephospho-CoA kinase, gene coaE (SAG1488), UniProt Q8DYJ2, EC 2.7.1.24
  3'-dephospho-CoA + ATP = ADP + CoA + H(+) [RHEA:18245]
  Location: Cytoplasm
  Evidence for the pathway: by sequence model

Pathway: coenzyme A biosynthesis (cofactor biosynthesis) in Streptococcus agalactiae serotype V (strain ATCC BAA-611 / 2603 V/R).
